# NF-kappa-B-activating protein
KEGG ortholog K25931
Symbol: NKAP

Diseases:
- X-linked syndromic intellectual developmental disorder (H00658)

Functional classification:
- KEGG Orthology (KO) > Brite Hierarchies > Protein families: genetic information processing > Spliceosome
- Spliceosome > Other splicing related proteins > Spliceosome associated proteins (SAPs) > RNA binding proteins (RBPs)

Genes in model organisms:
- Homo sapiens (human): NKAPL, NKAP
- Mus musculus (house mouse): Nkapl, Nkap
- Drosophila melanogaster (fruit fly): CG6066
- Caenorhabditis elegans (nematode): let-504
- Arabidopsis thaliana (thale cress): AT4G02720
- Rattus norvegicus (rat): Nkapl, Nkap
- Danio rerio (zebrafish): nkap
- Oryza sativa japonica (Japanese rice): 4347253

References:
- Chen D et al. Identification of a nuclear protein that promotes NF-kappaB activation. Biochem Biophys Res Commun 310:720-4 (2003) doi:10.1016/j.bbrc.2003.09.074
- Okuda H et al. A novel transcriptional factor Nkapl is a germ cell-specific suppressor of Notch signaling and is indispensable for spermatogenesis. PLoS One 10:e0124293 (2015) doi:10.1371/journal.pone.0124293
